Organism: Homo sapiens
Source: Ramilowski location, location

Members (35):
ADGRE2, AIF1, AIF1L, APC, ARHGEF2, ARHGEF4, CFL1, CLASP2, DIAPH1, EPHA2, EZR, FERMT1, FGD5, FGR, IFIT5, KANK1, LCP1, MACF1, MYO6, NF2, PACSIN2, PDE4A, PDE9A, PDPN, PDXP, PIP5K1C, PPP1R9B, RASGRP2, RIGI, SPATA13, SPRY2, SPRY4, THEM4, TLN1, WWC1

Category: ruffle membrane